Reaction: 1,2-Diacyl-sn-glycerol(16:0/20:5(5Z,8Z,11Z,14Z,17Z)) (MNXM1091517) + Phosphatidylcholine(18:1(9Z)/22:6(4Z,7Z,10Z,13Z,16Z,19Z)) (MNXM1093775) = 1-18:1(9Z)-2-lysophosphatidylcholine (MNXM1091652) + Triacylglycerol (16:0/20:5(5Z,8Z,11Z,14Z,17Z)/22:6(4Z,7Z,10Z,13Z,16Z,19Z)) (MNXM1094185)
Not balanced or not checked.
Compounds:
- 1,2-Diacyl-sn-glycerol(16:0/20:5(5Z,8Z,11Z,14Z,17Z)) (MNXM1091517; biggM:12dgr160205n3)
- Phosphatidylcholine(18:1(9Z)/22:6(4Z,7Z,10Z,13Z,16Z,19Z)) (MNXM1093775; biggM:pc1819Z226n3)
- 1-18:1(9Z)-2-lysophosphatidylcholine (MNXM1091652; biggM:1agpc181)
- Triacylglycerol (16:0/20:5(5Z,8Z,11Z,14Z,17Z)/22:6(4Z,7Z,10Z,13Z,16Z,19Z)) (MNXM1094185; biggM:tag160205n3226n3)

The same reaction in each source database:
- BiGG: 1-18:1(9Z)-2-lysophosphatidylcholine + Triacylglycerol (16:0/20:5(5Z,8Z,11Z,14Z,17Z)/22:6(4Z,7Z,10Z,13Z,16Z,19Z)) = 1,2-Diacyl-sn-glycerol(16:0/20:5(5Z,8Z,11Z,14Z,17Z)) + Phosphatidylcholine(18:1(9Z)/22:6(4Z,7Z,10Z,13Z,16Z,19Z))

Names: Phospholipid: diacylglycerol acyltransferase (16:0/20:5(5Z,8Z,11Z,14Z,17Z)/22:6(4Z,7Z,10Z,13Z,16Z,19Z))

Source identifiers: BiGG PLDAGAT_PALM_EPA_DHA_PC_5_c
MetaNetX MNXR161904
